elymoclavine aldehyde (cpd33811) in ModelSEED biochemistry

formula C16H16N2O, charge 0, mass 253.323; SMILES CN1CC(C=O)=C[C@@H]2c3cccc4[nH]cc(c34)C[C@H]21; InChIKey ZSVWAMUOHZSBLB-UKRRQHHQSA-N

MetaCyc CPD-14471

Formed in:
- NADPH + O2 + Elymoclavine => 2 H2O + NADP + elymoclavine aldehyde (rxn45863)
Consumed in:
- NADPH + O2 + H+ + elymoclavine aldehyde => H2O + NADP + ergoline-8-carboxylic acid (rxn48343)